The Zinc Oxide (ZnO) Nanoparticle (NP) (ZnO-NP) Drgu Carrier Family (TC 2.B.70)

Transporter Classification Database family. Class 2: Electrochemical Potential-driven Transporters; subclass 2.B: Nonribosomally synthesized porters.

The Zinc Oxide (ZnO) Nanoparticle (NP) (ZnO-NP) Drug Carrier Family Zinc oxide (ZnO) nanoparticles (NPs) provide a promising platform for use in biomedical research, especially given their anticancer and antimicrobial activities. These activities are associated with the ability of ZnO NPs to generate reactive oxygen species (ROS) and induce apoptosis. In addition, ZnO NPs have been successfully exploited as drug carriers for loading and transporting drugs to target sites, thereby reducing unwanted toxicity and off-target effects, and resulting in amplified synergistic effects. The synthesis and biomedical applications of ZnO NPs have been reviewed (Mishra et al. 2017). The toxic effects of different types of zinc oxide nanoparticles on algae, plants, invertebrates, vertebrates and microorganisms have been reviewed (Hou et al. 2018). Pathways of cellular uptake, subcellular distribution and excretion of NPs have also been reviewed (Liu and Tang 2020). Moreover, electrochemical-based biosesors on different Zinc Oxide nanostructures has been discussed (Napi et al. 2019). Metal (zinc, iron, titanium, copper, etc.) oxide nanoparticles are widely used in therapeutic applications as drugs, nanocarriers, and diagnostic tools, and macrophages can recognize and engulf nanoparticles (Dukhinova et al. 2019; Bathi et al. 2021). Plants and the rhizosphere are affected by ZnO NPs (Liu et al. 2022). ZnO NPs are promising nanofungicides for effective control of rice blast disease (Ghamari et al. 2022).